UMP biosynthesis via de novo pathway in Shigella boydii serotype 18 (strain CDC 3083-94 / BS512)

Class: Pyrimidine metabolism

Sub-pathway: (S)-dihydroorotate from bicarbonate
Step 2 of 3: Aspartate carbamoyltransferase catalytic subunit, gene pyrB (SbBS512_E4838), UniProt B2TYZ8, EC 2.1.3.2
  carbamoyl phosphate + L-aspartate = N-carbamoyl-L-aspartate + phosphate + H(+) [RHEA:20013]
  Evidence for the pathway: by sequence model
Step 3 of 3: Dihydroorotase, gene pyrC (SbBS512_E2265), UniProt B2TTK9, EC 3.5.2.3
  (S)-dihydroorotate + H2O = N-carbamoyl-L-aspartate + H(+) [RHEA:24296]
  Cofactors: Zn(2+)
  Function: Catalyzes the reversible cyclization of carbamoyl aspartate to dihydroorotate.
  Evidence for the pathway: by sequence model

Sub-pathway: orotate from (S)-dihydroorotate (quinone route)
Step 1 of 1: Dihydroorotate dehydrogenase (quinone), gene pyrD (SbBS512_E2372), UniProt B2TUD4, EC 1.3.5.2
  (S)-dihydroorotate + a quinone = orotate + a quinol [RHEA:30187]
  Cofactors: FMN
  Location: Cell membrane; Peripheral membrane protein
  Function: Catalyzes the conversion of dihydroorotate to orotate with quinone as electron acceptor.
  Evidence for the pathway: by sequence model

Sub-pathway: UMP from orotate
Step 1 of 2: Orotate phosphoribosyltransferase, gene pyrE (SbBS512_E4067), UniProt B2TTV6, EC 2.4.2.10
  orotidine 5'-phosphate + diphosphate = orotate + 5-phospho-alpha-D-ribose 1-diphosphate [RHEA:10380]
  Cofactors: Mg(2+)
  Evidence for the pathway: by sequence model
Step 2 of 2: Orotidine 5'-phosphate decarboxylase, gene pyrF (SbBS512_E1510), UniProt B2U0H4, EC 4.1.1.23
  orotidine 5'-phosphate + H(+) = UMP + CO2 [RHEA:11596]
  Evidence for the pathway: by sequence model
